A compound

Properties:
Formula: C28H34O9
Exact mass: 514.2203
Mol weight: 514.56

Name of this compound: Gomisin E
KEGG compound C17817

Cross-references:
PubChem: 163311831
KNApSAcK: C00000714
